(R)-3-hydroxybutyrate (Homo sapiens): relations recorded in Recon X
These relations were computed from reaction records, so a cited paper may support only one of the underlying steps.

(R)-3-hydroxybutyrate is produced from acetoacetate [PMID 1639787, 8679568].
(R)-3-hydroxybutyrate is used to produce acetoacetate [PMID 1639787, 8679568, 16380372].